Crebbp: innate immunity interactions
Curated in InnateDB. Organism: Mus musculus.

- COPS2 interacts with Crebbp (physical association). two hybrid, PMID 23441852
- Complex of 3 interactors (physical association; ISG15 dna). electrophoretic mobility supershift assay, peritoneal macrophage, PMID 11698465
- Complex of 3 interactors (transcriptional regulation). chromatin immunoprecipitation assays, macrophage, PMID 16143103
- Complex of 4 interactors (transcriptional regulation; Rela as stimulator, Crebbp as stimulator). chromatin immunoprecipitation assays, macrophage, PMID 16143103
- Crebbp interacts with Ifnar2 (physical association). anti bait coimmunoprecipitation, fibroblast, PMID 17923090; affinity chromatography technology, PMID 17923090
- Crebbp interacts with Ifnb1 (physical association; Ifnb1 dna). chromatin immunoprecipitation assays, fibroblast, connective tissue, PMID 16954376; electrophoretic mobility supershift assay, fibroblast, embryonic fibroblast cell line, PMID 9541017; electrophoretic mobility supershift assay, fibroblast, embryonic fibroblast cell line, PMID 12821121; chromatin immunoprecipitation assay, macrophage, ascites, PMID 20660350
- Crebbp interacts with Ldb1 (physical association; Crebbp dna). chromatin immunoprecipitation assay, bone marrow, PMID 21186366
- Crebbp interacts with Rxrg (physical association). two hybrid, PMID 8616895
- Crebbp interacts with Sfpi1 (physical association). two hybrid, PMID 10050886; pull down, PMID 10050886
- Crebbp interacts with Tal1 (physical association; Tal1 dna, Crebbp dna). chromatin immunoprecipitation assay, bone marrow, PMID 21186366
- Crebbp interacts with Trac (physical association; Trac dna). chromatin immunoprecipitation assay, thymocyte, PMID 19596981
- Crebbp interacts with Wfdc17 (physical association; Wfdc17 dna). chromatin immunoprecipitation assay, microglial cell, brain, PMID 20709948
- Crebbp interacts with null (physical association). anti tag coimmunoprecipitation, epithelial cell, embryonic kidney cell line, PMID 11585930
- Crebbp physically interacts with Il2ra (physical interaction; Il2ra dna). chromatin immunoprecipitation assays, spleen, PMID 14660657
- Crebbp physically interacts with Matk (physical interaction). coimmunoprecipitation, erythroleukemia cell line, PMID 16920712
- Crebbp physically interacts with Socs1 (physical interaction). coimmunoprecipitation, erythroleukemia cell line, PMID 16920712
- Crebbp physically interacts with Stat3 (physical interaction). chromatin immunoprecipitation assays, fibroblast, embryonic fibroblast cell line, PMID 18065416
- Crebbp physically interacts with Stat6 (physical interaction). coimmunoprecipitation, pro-B cell, peripheral blood, PMID 10373589
- Crebbp physically interacts with null (physical interaction). pull down, PMID 11585930
- ESR1 physically interacts with Crebbp (physical interaction). pull down, PMID 8616895
- HOXB2 physically interacts with Crebbp (physical interaction). pull down, PMID 11585930
- HOXB3 physically interacts with Crebbp (physical interaction). pull down, PMID 11585930
- HOXB4 physically interacts with Crebbp (physical interaction). pull down, PMID 11585930
- HOXB6 interacts with Crebbp (physical association). anti tag coimmunoprecipitation, epithelial cell, embryonic kidney cell line, PMID 11585930
- HOXB6 physically interacts with Crebbp (physical interaction). pull down, PMID 11585930
- HOXB9 physically interacts with Crebbp (physical interaction). pull down, PMID 11585930
- HOXD10 physically interacts with Crebbp (physical interaction). pull down, PMID 11585930
- HOXD4 physically interacts with Crebbp (physical interaction). pull down, PMID 11585930
- Hoxd4 physically interacts with Crebbp (physical interaction). pull down, PMID 11585930
- IRF3 physically interacts with Crebbp (physical interaction). coimmunoprecipitation, kidney cell line, PMID 9566918
- Lyn physically interacts with Crebbp (physical interaction). two hybrid, PMID 16920712; coimmunoprecipitation, erythroleukemia cell line, PMID 16920712
- NR3C2 interacts with Crebbp (physical association). coimmunoprecipitation, epithelial cell, embryonic kidney cell line, PMID 25707758
- PBX1 physically interacts with Crebbp (physical interaction). anti tag coimmunoprecipitation, PMID 11585930
- Phosphorylation of Crebbp by Lyn (phosphorylation; Lyn as enzyme, Crebbp as enzyme target). in-gel kinase assay, fibroblast, kidney, PMID 16920712
- RARA interacts with Crebbp (physical association). two hybrid, PMID 8616895